Pathway figure: Growth factor receptor inhibition
Paper: Nonsmall Cell Lung Cancer Therapy: Insight into Multitargeted Small-Molecule Growth Factor Receptor Inhibitors. Mridul Roy, et al. Biomed Res Int. 2013;2013:964743. PMC3713357, Figure 2

Caption: Growth factor receptor inhibition. (a) Immuno-modulatory mechanism for monoclonal antibodies. Binding of monoclonal antibodies (mAbs) to a specific target on a tumour cell can cause either complement-dependent cytotoxicity (CDC) by the interaction of C1q complement factor with the CH2 constant region of the mAb, which leads to the activation of complement classical pathway and induces the formation of a membrane-attack complex (MAC) for the lysis of tumour cells or antibody-dependent cellular cytotoxicity (ADCC) by the interaction of CH3 region of the mAbs with FcγRIIIa expressed by effector cells (macrophages or NK cells) which leads to phagocytosis by macrophages or undergo cytolysis by NK cells. C3b, which is generated during CDC, can facilitate phagocytosis and cytolysis through its interaction with macrophage or natural killer (NK) cell. This effect is termed as complement-dependent cell-mediated cytotoxicity (CDCC). (b) Small-molecule receptor tyrosine kinase inhibitor interaction to its specific site. Small-molecule tyrosine kinase inhibitors (TKIs) function as ATP analogues to compete with ATP for their binding site and block the receptor mediated downstream signaling.
